(Gal)1 (GalNAc)2
KEGG glycan G08584

Properties
Mass: 586.5
Composition: (Gal)1 (GalNAc)2

Cross-references
CCSD
GlyTouCan: G83719UD
JCGGDB: JCGG-STR026510
